SynGO synapse annotation of Eif4e
Organism: Mus musculus
Type: Gene Ontology causal activity model
Rationale: eIF-4E is involved in cap-dependent initation of translation (Fig. 1). Exaggerated expression of eIF-4E causes alterations in synaptic function, dendritic spine density and synaptic plasticity (Fig. 3). 8/8/2017 Pim - eIF-4E KO shown to enhance translation and shown to have enhaced mPFC, striatal and hippocampal LTD. The LTD defects are rescued by application of a translation blocker (4EGI-1). These observations together fully support the selected term.. Experimental description: "Generation of βT-Eif4e transgenic mice (eIF-4E transgenic mice) has been described previously ..."
Gene products: Eif4e

Annotated activities:
1. activity of Eif4e [cell fractionation, confocal microscopy, field potential recording, knockout, patch-clamp recording, qualitative western immunoblotting: PMID 23263185]
   part of: regulation of translation at postsynapse, modulating synaptic transmission (occurs in glutamatergic synapse (part of hippocampal formation)) [PMID 23263185]
2. activity of Eif4e [cell fractionation, confocal microscopy, field potential recording, knockout, patch-clamp recording, qualitative western immunoblotting: PMID 23263185]
   part of: regulation of translation at postsynapse, modulating synaptic transmission (occurs in glutamatergic synapse (part of striatum)) [PMID 23263185]
3. activity of Eif4e [cell fractionation, confocal microscopy, field potential recording, knockout, patch-clamp recording, qualitative western immunoblotting: PMID 23263185]
   part of: regulation of translation at postsynapse, modulating synaptic transmission (occurs in glutamatergic synapse (part of cerebral cortex)) [PMID 23263185]